Pathway: AMP biosynthesis via de novo pathway
Organism: Lachancea thermotolerans (strain ATCC 56472 / CBS 6340 / NRRL Y-8284) (Yeast) (Kluyveromyces thermotolerans)

Class: Purine metabolism

Sub-pathway: AMP from IMP
Step 1 of 2: Adenylosuccinate synthetase, gene KLTH0B08118g, UniProt C5DD42, EC 6.3.4.4
  IMP + L-aspartate + GTP = N(6)-(1,2-dicarboxyethyl)-AMP + GDP + phosphate + 2 H(+) [RHEA:15753]
  Cofactors: Mg(2+)
  Location: Cytoplasm
  Evidence for the pathway: by sequence model
